Pathway: adenosylcobalamin biosynthesis
Organism: Desulfuromonas acetoxidans (strain DSM 684 / 11070)

Class: Cofactor biosynthesis

Member: 5-hydroxybenzimidazole synthase, gene bzaF, UniProt Q1JZW3, EC 4.1.99.23
  5-amino-1-(5-phospho-beta-D-ribosyl)imidazole + AH2 + S-adenosyl-L-methionine = 5-hydroxybenzimidazole + 5'-deoxyadenosine + formate + L-methionine + A + NH4(+) + phosphate + 2 H(+) [RHEA:53504] PMID:26237670
  Cofactors: [4Fe-4S] cluster
  Evidence for the pathway: curator inference (PMID:26237670)
